Reaction: cis-21-tetracosanoyl-ACP (MNXM10984) + CO2 (MNXM13) + NADP(+) (MNXM5) + ACP (MNXM740696) + H2O (WATER) = docosanoyl-ACP (MNXM11429) + Malonyl-acyl-carrierprotein- (MNXM731940) + NADPH (MNXM738702)
Not balanced or not checked.

The same reaction in each source database:
- ModelSEED: NADPH + H+ + Malonyl-acyl-carrierprotein- + docosanoyl-ACP = H2O + NADP + CO2 + ACP + cis-21-tetracosanoyl-ACP

Names: Cis-double-bond-1-for-alpha-meroacid; CDB1AMER

Source identifiers: ModelSEED rxn13432
MetaNetX MNXR137476
